Organism: Homo sapiens

Regulation collected from pathway and interaction resources:
- FOXP3 (Forkhead box protein P3) regulates transcription of [this gene product] [HTRIdb; PMID 20554955]
- Binding partners, no direction known: FEZ1 [HPRD, SPIKE; PMID 16169070]; PPP4C [HINT, HPRD, IntAct, SPIKE; PMID 17353931, 18614045, 18715871, 27880917, 33961781, 16085932]

Intercellular roles and location: intracellular, transmembrane

Target: PPP4R3B
Identifier: Q5MIZ7
Protein name: Serine/threonine-protein phosphatase 4 regulatory subunit 3B